KIRA6
Bos taurus, Comparative Toxicogenomics Database, MeSH C000709187

KIRA6 results in decreased expression of protein:
- HSPA5, TP53 (PMID 31339623)
